D-fructofuranose 6-phosphate(2-)
Type: small molecule
Organism: Homo sapiens
Identifier: CHEBI:61527

Targets:
D-fructofuranose 6-phosphate(2-) (small molecule) up-regulates the quantity of 2-ammonio-2-deoxy-D-glucopyranose 6-phosphate(1-) (small molecule) as its precursor. PMID 21310273
D-fructofuranose 6-phosphate(2-) (small molecule) up-regulates the quantity of L-glutamate(1-) (small molecule) as its precursor. PMID 21310273